Nostopeptolide A1 (cpd11338) in ModelSEED biochemistry

formula C53H80N10O14, charge 0, mass 1080.0; SMILES CCCC(=O)N[C@H](C(=O)N[C@H]1COC(=O)[C@@H]2CCCN2C(=O)[C@H](Cc2ccc(O)cc2)NC(=O)[C@H](CC(N)=O)NC(=O)CNC(=O)[C@H](CC(C)C)NC(=O)CC(=O)[C@H](CC(C)C)NC(=O)[C@@H]2C[C@H](C)CN2C1=O)[C@@H](C)CC; InChIKey VJNXGGVCMFEVSM-ZABMOCCYSA-N

KEGG C15697; MetaCyc CPD-10371

Formed in:
- H2O [inside] + ATP [inside] + Nostopeptolide A1 [outside] => ADP [inside] + Phosphate [inside] + H+ [inside] + Nostopeptolide A1 [inside] (rxn18594, EC 3.6.3.23)